EC 3.4.21.14: microbial serine proteases (BRENDA)
Class: Hydrolases > Acting on peptide bonds (peptidases) > Serine endopeptidases
transferred to EC 3.4.21.62, EC 3.4.21.63, EC 3.4.21.64, EC 3.4.21.65, EC 3.4.21.66, EC 3.4.21.67